0-importe aa thr in Piscirickettsia salmonis
Subsystem of Fuentealb2016 - Genome-scale metabolic reconstruction (iPF215) of Piscirickettsia salmonis LF-89 (BioModels MODEL1610250000), a genome-scale metabolic model of Piscirickettsia salmonis. It holds 1 reaction.

1. L-threonine (rxn05186_c0)
   L-Threonine → L-Threonine (cpd00161_c0_c)  (cytoplasm)